# Cycloheptanecarboxylic acid
KEGG compound C12104
Also called: Cycloheptanoic acid

Properties:
* Formula: C8H14O2
* Exact mass: 142.0994
* Mol weight: 142.1956

Cross-references:
* CAS: 1460-16-8
* PubChem: 14251
* ChEBI: 29564
* NIKKAJI: J1.767A
